A mathematical model

Compartments: plasma (size 1.5) NCIT:C13356, BTO:0000131; liver (size 1.5) FMA:7197, BTO:0000759

Species
- substrate S (plasma): symbol S_ext; in plasma; initial 0; NCIT:C120264. Molecular entity which serves as input for an enzymatic reaction that generates a product.
- product P (plasma): symbol P_ext; in plasma; initial 0; NCIT:C51980. Product which is generated by an enzymatic reaction.
- substrate S: symbol S; in liver; initial 0; NCIT:C120264
- product P: symbol P; in liver; initial 0; NCIT:C51980
- toxic product T: symbol T; in liver; initial 0; NCIT:C28004
- protein (enzyme): symbol protein; in liver; initial 1; NCIT:C17021; FMA:67257. Enzyme that catalyzes the reactions of S -> P + T (e.g. cytochrome P450).

Reactions
1. substrate import (SIM): substrate S (plasma) <=> substrate S
   rate = f_metabolism * Vli * SIM_Vmax / SIM_Km_S * (S_ext - S) / (1 + S_ext / SIM_Km_S + S / SIM_Km_S)
2. product export (PEX): product P <=> product P (plasma)
   rate = f_metabolism * Vli * PEX_Vmax / PEX_Km_P * (P - P_ext) / (1 + P_ext / PEX_Km_P + P / PEX_Km_P)
3. substrate to product conversion (S2PT) (biochemical reaction): substrate S => product P + toxic product T
   modifier: protein (enzyme)
   rate = f_metabolism * (1 - necrosis) * Vli * protein * S2PT_Vmax * S / (S + S2PT_Km_S)
4. detoxification T (TDETOX) (biochemical reaction): toxic product T => (nothing)
   rate = f_metabolism * (1 - necrosis) * Vli * TDETOX_Vmax * T / (T + TDETOX_Km_T)
5. S inflow (biochemical reaction): (nothing) => substrate S (plasma)
   rate = flux_S_in
6. S outflow (biochemical reaction): substrate S (plasma) => (nothing)
   rate = Qli * S_ext
7. P inflow (biochemical reaction): (nothing) => product P (plasma)
   rate = flux_P_in
8. P outflow (biochemical reaction): product P (plasma) => (nothing)
   rate = Qli * P_ext

Rules and equations
- SIM_Vmax = S2PT_Vmax * 100
- PEX_Vmax = S2PT_Vmax * 100
- necrosis = {1 if T > T_threshold; otherwise 0}
- protein = {1 * 0.5 if abs(pattern - 0) < 1e-06; 1.14061 * position if abs(pattern - 1) < 1e-06; 4.5528 * (1 - (1 - position)^10 / ((1 - position)^10 + 0.25^10)) if abs(pattern - 2) < 1e-06; 0.890251 * (1 - position) if abs(pattern - 3) < 1e-06; 2.39397 * (1 - position^10 / (position^10 + 0.25^10)) if abs(pattern - 4) < 1e-06; protein_random if abs(pattern - 4) < 1e-06; otherwise protein_random}
- d(tsim)/dt = 1

Parameters
f_metabolism (flag to change rate of metabolism) = 1; f_tpm (flag for porous media modifications) = 0; position (position within the lobulus in [0, 1] (pp, pv)) = 0.5; pattern (flag for zonation pattern) = 0; protein_random (random value set via initial assignment) = 0.5; cf_protein (conversion factor for dimensionless species) = 1 1/mmole; T_threshold (T threshold for necrosis [mM]) = 5 mmole/liter; tsim (simulation time) = 0 min; Qli (bloodlow of liver) = 0 l/min; SIM_Km_S (Km for S import) = 0.5 mmole/liter; PEX_Km_P (Km for P export) = 0.5 mmole/liter; S2PT_Vmax (Vmax for S to P + T conversion) = 0.05 mmole/min/l
S2PT_Km_S (Km for S to P + T conversion) = 0.5 mmole/liter; TDETOX_Vmax (Vmax for T detoxification) = 0.005 mmole/min/l; TDETOX_Km_T (Km for T detoxification) = 0.5 mmole/liter; flux_S_in (inflow S) = 0 mmole/min; flux_P_in (inflow P) = 0 mmole/min

This is Model for hepatic S -> P + T metabolism in the liver (SBML model, repository matthiaskoenig/sbmlutils).



Model for hepatic metabolism of substrate (S) to product (P) and toxic byproduct (T) encoded in SBML format.
The model consists of of a single liver compartment with single metabolic conversion reaction which converts the substrate S to the product P and a toxic byproduct T S -> P + T. The product P can be exported from the liver with the toxic side product T being confined to the liver.
If the hepatic concentration of the toxic substance T reaches a critical threshold necrosis is initiated.
version: 0.6.0
Changelog
version 0.6.0
inflows and outflows for model coupling added
version 0.5.4
typo fix: TDETOX_Km_napqi -> TDETOX_Km_T
version 0.5.3
fixed switching thresholds for C++ export
additional annotations and documentation
removed source reactions
version 0.5
updated gamma thresholds
version 0.1
initial model version based on minimal apap model
The content of this model has been carefully created in a manual research effort. This file has been created by Matthias König using sbmlutils. For questions contact [e-mail removed]. Copyright © 2024 Matthias König.
This work is licensed under a Creative Commons Attribution 4.0 International License.
Redistribution and use of any part of this model, with or without modification, are permitted provided that the following conditions are met:
Redistributions of this SBML file must retain the above copyright notice, this list of conditions and the following disclaimer.
Redistributions in a different form must reproduce the above copyright notice, this list of conditions and the following disclaimer in the documentation and/or other materials provided with the distribution.